Kif2a (MGI:MGI:108390)
Organism: Mus musculus
Type: Gene Ontology causal activity model

Other statements:
- Kif2a (located in sperm principal piece) [PMID 24339785]